Pathway figure: The role of Notch ligands in our models
Paper: Notch system in the linkage of innate and adaptive immunity. Toshihiro Ito, et al. J Leukoc Biol. 2012 Jul;92(1):59-65. PMC3382313, F1
Possible Homo sapiens genes, matched automatically to the figure's text: TLR9, TYK2, JAK1, MYD88, STAT2, STAT1, DLL1, DLL4, CD4, TH

Caption: (A) The role of Notch ligand (Dll4) on a mycobacterium-induced granuloma model. In vivo granuloma formation induced by bacillus Calmette-Guérin (BCG)/mycobacterium antigen demonstrates larger granuloma formation in anti-Dll4 antibody-treated mice with decreased numbers of Th17 cells and mDCs and an increased number of macrophages (MΦ) in the lungs when compared with lung granulomas from mice treated with control antibody. The decreased expression of Dll4 led to the abrogation of the Th17 phenotype in the anti-Dll4 antibody-treated mice with a concomitant increase in granuloma size. The TLR9 signaling pathway, through MyD88 on DCs, plays a central role by up-regulating Dll4 and Th17-related cytokines, including IL-17, IL-6, IL-23(p19/p40), and TNF-α, in response to Mycobacterium antigens. IT, Intratracheal; IV, i.v.; IP, i.p.; PPD, mycobacteria-derived, purified protein derivative; mDC, myeloid DC. (B) The role of the Notch ligand (Dll1) on the influenza virus H1N1 infection model. Macrophages play an important role in regulating IFN-γ production from CD4+ and CD8+ T cells through a RIG-I-induced type-I IFN-dependent pathway (including the JAK-STAT pathway), which up-regulates the Notch ligand Dll1. Our in vivo influenza H1N1 infectious model demonstrates higher mortality and impaired viral clearance in anti-Dll1antibody-treated mice with decreased IFN-γ production when compared with control IgG-treated mice. IN, Intranasal.
